Organism: Homo sapiens
Source: Adhesome, mainclass

Members (6):
- ARF1, DNM2, HRAS, RAC1, RHOA, RHOU

Category: GTPase